Receptor: Tnfrsf14
Organism: Mus musculus
Protein name: Tumor necrosis factor receptor superfamily member 14

Ligands in cell-cell communication lists:
- Tnfsf14 (Tumor necrosis factor ligand superfamily member 14): listed by Baccin 2020, Cain 2020, CellChatDB v2, CellTalkDB, ConnectomeDB2025, Ding 2016, LIANA mouse consensus, NicheNet v1, OmniPath ligrecextra, Skelly 2018, Yuzwa 2016; LIGHT signalling; secreted signaling; KEGG: mmu04060; stimulation; Cytokine; secreted ligand; curators' verdict: correct; PMID 9739048, 10894944, 27982078, 26977880, 11164894, 9462508, 16189514, 10799510, 11390428, 34709351, 10318773, 11239407
- Btla (B- and T-lymphocyte attenuator): listed by Baccin 2020, Cain 2020, CellChatDB v2, CellTalkDB, ConnectomeDB2025, Ding 2016, LIANA mouse consensus, NicheNet v1, Skelly 2018, Yuzwa 2016; BTLA signalling; secreted signaling; membrane ligand; curators' verdict: correct; PMID 21941365, 22437870, 19915044, 16131544, 15568026
- Lta (Lymphotoxin-alpha): listed by Baccin 2020, Cain 2020, CellChatDB v2, CellTalkDB, Ding 2016, LIANA mouse consensus, NicheNet v1, OmniPath ligrecextra, Skelly 2018, Yuzwa 2016; LT signalling; secreted signaling; KEGG: mmu04060; stimulation; Cytokine; secreted ligand; curators' verdict: not expressed; PMID 9462508, 11164894, 9153189, 16189514, 7995952
- Tnfsf13 (Tumor necrosis factor ligand superfamily member 13): listed by Baccin 2020, Cain 2020, Ding 2016, LIANA mouse consensus, NicheNet v1, Skelly 2018, Yuzwa 2016; predicted; Cytokine; both ligand; curators' verdict: not expressed; PMID 10706119
- Cd160 (CD160 antigen): listed by CellChatDB v2, CellTalkDB, ConnectomeDB2025; CD160 signalling; cell-cell contact; PMID 21959263, 18193050, 19332782
- Mif (Macrophage migration inhibitory factor): listed by LIANA mouse consensus, NicheNet v1, Yuzwa 2016; predicted
- A2m (Alpha-2-macroglobulin-P): listed by NicheNet v1; predicted
- App (Amyloid-beta precursor protein): listed by NicheNet v1; predicted
- E9QNY6: listed by OmniPath ligrecextra; PMID 21982860, 21941365, 16169851, 16131544, 22437870, 15568026, 12796776
- Q5F2A4: listed by OmniPath ligrecextra; PMID 10706119